EC 3.1.15.1: venom exonuclease

Reaction catalysed:
- Exonucleolytic cleavage in the 3'- to 5'- direction to yield nucleoside 5'-phosphates
Other names: venom phosphodiesterase
Comments:
- Preference for single-stranded substrate.
- Similar enzymes: hog kidney phosphodiesterase, Lactobacillus exonuclease.
Class: Hydrolases (EC 3.-.-.-) > Acting on ester bonds (EC 3.1.-.-) > Exonucleases active with either ribo- or deoxyribonucleic acids and producing 5'-phosphomonoesters (EC 3.1.15.-)
